Compound: N-Methyl-D-aspartic acid
KEGG compound C12269
Also called: N-Methyl-D-aspartate; NMDA

[Properties]
* Formula: C5H9NO4
* Exact mass: 147.0532
* Mol weight: 147.13

[Cross-references]
* PubChem: 14414
* ChEBI: 31882
* PDB-CCD: OEM[PDBj]
* NIKKAJI: J246.192G
